SynGO synapse annotation of Grid2
GO-CAM causal activity model. Organism: Mus musculus.
Rationale: GluD2 is localizes to the postsynaptic density membrane of Parallel Fiber (PF)-Purkinje cells synapses in the cerebellum. Supplementary Fig. S11: Immunogold labeling for GluD2 by SDS-digested freeze-fracture replica labeling in the molecular layer of cerebellar tissue from WT and GluD2-KO mice. "Immunoparticles for GluD2 (10 nm) accumulated over a postsynaptic membrane specialization...in wild-type (A), but not in GluD2-null (B), mouse cerebellum." The number of GluD2 particles at these synapses was positively correlated with the synapse size (E). Double labeling of AMPARs (anti-pan GluA, 5 nm particles) and GluD2 (15 nm particles) in a Sprague-Dawley rat showed a similar distribution of both proteins at PF-PC synapses. - Based on the known transmembrane topology of the protein, the "integral component of ... membrane" term was chosen.. Experimental description: From methods section: For SDS-digested freeze-fracture replica labeling (SDS-FRL) of GluD2, cbln1-null or wild-type mice at postnatal 6 to 7 weeks (n = 2 mice for each).... From Supplemental Figure S11: Double labeling using anti-pan GluA (5 nm particles) and anti-GluD2 (15 nm particles) antibodies in a Sprague-Dawley rat (C)....

Annotated activities:
1. activity of Grid2 [PMID 20395510]
   occurs in: postsynaptic density membrane (part of parallel fiber to Purkinje cell synapse) [PMID 20395510]

Gene products: Grid2